ModelSEED biochemistry: compounds

2-amino-4-methylphenol (cpd24770): formula C7H9NO, charge 0, mass 123.0; SMILES Cc1ccc(O)c(N)c1; InChIKey ZMXYNJXDULEQCK-UHFFFAOYSA-N; MetaCyc CPD-7366
4-hydroxy-3-nitrobenzaldehyde (cpd24772): formula C7H4NO4, charge -1, mass 167.0; SMILES O=Cc1ccc([O-])c([N+](=O)[O-])c1; InChIKey YTHJCZRFJGXPTL-UHFFFAOYSA-M; MetaCyc CPD-7368
pelargonidin 3-O-beta-D-p-coumaroylglucoside (cpd24774): formula C30H25O12, charge -1, mass 578.0; SMILES O=c1cc2oc(-c3ccc(O)cc3)c(O[C@@H]3O[C@H](C[O+]=C([O-])C=Cc4ccc(O)cc4)[C@@H](O)[C@H](O)[C@H]3O)cc-2c(=O)[cH-]1; InChIKey ARPPUXGOXUHZJI-SHPGVJHPSA-M; synonyms pelargonidin 3-O-beta-D-(4-coumaroyl)glucoside; MetaCyc CPD-7384; reaction: 4-Coumaroyl-CoA + Pelargonidin 3-glucoside <=> CoA + H+ + pelargonidin 3-O-beta-D-p-coumaroylglucoside (rxn24552)
3-pyrrolidinol (cpd24776): formula C4H10NO, charge 1, mass 87.0; SMILES OC1CC[NH2+]C1; InChIKey JHHZLHWJQPUNKB-UHFFFAOYSA-O; MetaCyc CPD-7387
aminoatrazine (cpd24780): formula C8H16N6, charge 0, mass 196.0; SMILES CCNc1nc(N)nc(NC(C)C)n1; InChIKey WKVBVBLLDKCKBT-UHFFFAOYSA-N; MetaCyc CPD-7402
epsilon,psi-carotene-3-ol (cpd24782): formula C40H56O, charge 0, mass 552.0; SMILES CC(C)=CCC/C(C)=C/C=C/C(C)=C/C=C/C(C)=C/C=C/C=C(C)/C=C/C=C(C)/C=C/[C@H]1C(C)=CC(O)CC1(C)C; InChIKey DKHPMPVMENETGL-HMCJAKSJSA-N; MetaCyc CPD-7413
LPPA (cpd24800): formula C13H16N5O12P2, charge -3, mass 499.0; SMILES CC(OP(=O)([O-])OP(=O)([O-])OC[C@H]1O[C@@H](n2cnc3c(N)ncnc32)[C@H](O)[C@@H]1O)C(=O)[O-]; InChIKey GNHJZURRZMWLRO-NRJACJQQSA-K; synonyms lacty (2) diphospho-(5')adenosine; MetaCyc CPD-7606
coenzyme alpha-F420-3 (cpd24803): formula C34H38N6O21P, charge -5, mass 902.0; SMILES C[C@H](OP(=O)([O-])OC[C@@H](O)[C@@H](O)[C@@H](O)Cn1c2nc(=O)[nH]c(=O)c-2cc2ccc(O)cc21)C(=O)N[C@@H](CCC(=O)N[C@@H](CCC(=O)[O-])C(=O)N[C@@H](CCC(=O)[O-])C(=O)[O-])C(=O)[O-]; InChIKey BPEXVIBPGLCTOM-LROHGRLLSA-I; MetaCyc CPD-7613; BiGG f420_3; reaction: ATP + L-Glutamate + coenzyme F420-2 <=> ADP + Phosphate + H+ + coenzyme alpha-F420-3 (rxn24604)
methanofuran c (cpd24804): formula C34H40N4O16, charge -4, mass 764.0; SMILES [NH3+]Cc1cc(COc2ccc(CCNC(=O)CC[C@H](NC(=O)CC[C@H](NC(=O)C(O)CC(C(=O)[O-])C(CCC(=O)[O-])C(=O)[O-])C(=O)[O-])C(=O)[O-])cc2)co1; InChIKey NFQDBEFUAFOBRT-VHVNWWOZSA-J; MetaCyc CPD-7629
2,3-cis/trans-proanthocyanidin (cpd24806): formula C45H38O18, charge 0, mass 868.8; SMILES Oc1cc(O)c2c(c1)O[C@H](c1ccc(O)c(O)c1)[C@@H](O)[C@H]2c1c(O)cc(O)c2c1O[C@H](c1ccc(O)c(O)c1)[C@H](O)[C@H]2c1c(O)cc(O)c2c1O[C@H](c1ccc(O)c(O)c1)C(O)C2; InChIKey MOJZMWJRUKIQGL-UDSXGYPYSA-N; MetaCyc CPD-7632
2,3-cis-oligoproanthocyanidin (cpd24807): formula C45H38O18, charge 0, mass 866.0; SMILES Oc1cc(O)c2c(c1)O[C@H](c1ccc(O)c(O)c1)[C@H](O)[C@@H]2c1c(O)cc(O)c2c1O[C@H](c1ccc(O)c(O)c1)[C@H](O)[C@H]2c1c(O)cc(O)c2c1O[C@H](c1ccc(O)c(O)c1)[C@H](O)C2; InChIKey MOJZMWJRUKIQGL-UHNOTUFWSA-N; MetaCyc CPD-7633
methylhydroxylamine (cpd24822): formula CH5NO, charge 0, mass 47.0; SMILES CON; InChIKey GMPKIPWJBDOURN-UHFFFAOYSA-N; synonyms o-methylhydroxylamine; MetaCyc CPD-7648
diaminopropiophenone (cpd24824): formula C9H13N2O, charge 1, mass 164.0; SMILES Nc1ccccc1C(=O)CC[NH3+]; InChIKey QLPVTIQQFGWSQQ-UHFFFAOYSA-O; synonyms 3-(2-aminophenyl)-3-oxopropan-1-aminium; kynuramine; kynuramine cation; kynurenamine cation; kynurenamine(1+); MetaCyc CPD-7654; ChEBI 180898; reaction: H2O + O2 + diaminopropiophenone => NH3 + H2O2 + 3-(2-aminophenyl)-3-oxopropanal (rxn54690)
1-O-n-octyl-beta-D-glucopyranoside (cpd24825): formula C14H28O6, charge 0, mass 292.0; SMILES CCCCCCCCO[C@@H]1O[C@H](CO)[C@@H](O)[C@H](O)[C@H]1O; InChIKey HEGSGKPQLMEBJL-RKQHYHRCSA-N; synonyms 1-O-octyl-beta-D-glucopyranoside; 1-octyl-beta-D-glucopyranoside; OG; Oct beta-Glc; beta-D-octyl glucoside; beta-octylglucoside; octyl beta-D-glucopyranoside; octyl beta-D-glucose; MetaCyc CPD-7655; ChEBI 41128; reaction: Chenodiol + 1-O-n-octyl-beta-D-glucopyranoside <=> 1-Octanol + beta-D-glucosyl-(1->3)-O-chenodeoxycholate (rxn54613)
3-(3,4-dihydroxy-5-nitrobenzylidiene)-2,4-pentanedione (cpd24826): formula C12H10NO6, charge -1, mass 265.0; SMILES CC(=O)C(=Cc1cc(O)c([O-])c([N+](=O)[O-])c1)C(C)=O; InChIKey UPMRZALMHVUCIN-UHFFFAOYSA-M; synonyms nitecapone; MetaCyc CPD-7663
3-hydroxy-4-methoxyphenethylamine (cpd24827): formula C9H14NO2, charge 1, mass 167.0; SMILES COc1ccc(CC[NH3+])cc1O; InChIKey WJXQFVMTIGJBFX-UHFFFAOYSA-O; synonyms 4-O-methyldopamine; 4-methoxytyramine; MetaCyc CPD-7665
6-hydroxydopamine (cpd24828): formula C8H12NO3, charge 1, mass 169.0; SMILES [NH3+]CCc1cc(O)c(O)cc1O; InChIKey DIVDFFZHCJEHGG-UHFFFAOYSA-O; synonyms hydroxydopamine; oxidopamine; MetaCyc CPD-7666
1,2-benzenediol, 4-(aminomethyl)- (cpd24829): formula C7H10NO2, charge 1, mass 139.0; SMILES [NH3+]Cc1ccc(O)c(O)c1; InChIKey YFMPSMITLLBENU-UHFFFAOYSA-O; synonyms 3,4-dihydroxybenzylamine; 4-(aminomethyl)-1,2-benzenediol; MetaCyc CPD-7667
alopexil (cpd24830): formula C9H17N5O, charge 2, mass 209.0; SMILES Nc1[nH+]c(N2CCCCC2)cc(=[NH2+])n1O; InChIKey IHGXBAMAHRLAOP-UHFFFAOYSA-P; synonyms loniten; minoxidil; theroxidil; MetaCyc CPD-7668
mercapto-2-propanol (cpd24833): formula C3H8OS, charge 0, mass 92.0; SMILES CC(O)CS; InChIKey FETFXNFGOYOOSP-UHFFFAOYSA-N; MetaCyc CPD-7678
L-lysine-p-nitroanilide (cpd24835): formula C12H20N4O3, charge 2, mass 266.0; SMILES [NH3+]CCCC[C@H]([NH3+])C(=O)Nc1ccc([N+](=O)[O-])cc1; InChIKey VUUNELJIFNFWJC-NSHDSACASA-P; MetaCyc CPD-7684
threo-3-hydroxy-glutamate (cpd24836): formula C5H8NO5, charge -1, mass 163.0; SMILES [NH3+]C(C(=O)[O-])[C@H](O)CC(=O)[O-]; InChIKey LKZIEAUIOCGXBY-DPAZEOEGSA-M; MetaCyc CPD-7688
meso-2,6-diamino-3-hydroxypimelate (cpd24837): formula C7H14N2O5, charge 0, mass 206.0; SMILES [NH3+][C@@H](CCC(O)[C@@H]([NH3+])C(=O)[O-])C(=O)[O-]; InChIKey JHMRHRMTDUWTBU-LJJLCWGRSA-N; synonyms meso-diamino-3-hydroxypimelate; MetaCyc CPD-7690
4-methylthiotoluene (cpd24839): formula C8H10S, charge 0, mass 138.0; SMILES CSc1ccc(C)cc1; InChIKey VHILIAIEEYLJNA-UHFFFAOYSA-N; synonyms 4-(methylsulfanyl)toluene; Methyl p-tolyl sulfide; methyl p-tolyl sulfide; MetaCyc CPD-7698
aminoethylserine (cpd24840): formula C5H13N2O3, charge 1, mass 148.0; SMILES [NH3+]CCOCC([NH3+])C(=O)[O-]; InChIKey SLTGLTLBIVDQKE-UHFFFAOYSA-O; synonyms DL-4-oxalysine; MetaCyc CPD-7699, CPD0-1701
cyanidin 3-O-(3'',6''-O-dimalonyl-beta-glucopyranoside) (cpd24841): formula C27H22O17, charge -2, mass 620.0; SMILES O=C([O-])CC(=O)OC[C@H]1O[C@@H](Oc2cc3c([O-])cc(O)cc3[o+]c2-c2ccc(O)c(O)c2)[C@H](O)[C@@H](OC(=O)CC(=O)[O-])[C@@H]1O; InChIKey CXGHPQSURHQOBH-MQWSOPDOSA-L; MetaCyc CPD-7700; reaction: Malonyl-CoA + Cyanidin-3-(6'-malonylglucoside) <=> CoA + cyanidin 3-O-(3'',6''-O-dimalonyl-beta-glucopyranoside) (rxn40797)
(-)-penicillamine (cpd24842): formula C5H11NO2S, charge 0, mass 149.0; SMILES CC(C)(S)[C@@H]([NH3+])C(=O)[O-]; InChIKey VVNCNSJFMMFHPL-VKHMYHEASA-N; synonyms (S)-3,3-dimethylcysteine; 3-mercapto-D-valine; D-(-)-penicillamine; D-beta,beta-dimethylcysteine; D-penicillamine; MetaCyc CPD-7702
6,6'-dithiodinicotinate (cpd24843): formula C12H6N2O4S2, charge -2, mass 308.0; SMILES O=C([O-])c1ccc(SSc2ccc(C(=O)[O-])cn2)nc1; InChIKey GSASOFRDSIKDSN-UHFFFAOYSA-L; MetaCyc CPD-7704
2-methylacetoacetate (cpd24844): formula C5H7O3, charge -1, mass 116.0; SMILES CC(=O)C(C)C(=O)[O-]; InChIKey GCXJINGJZAOJHR-UHFFFAOYSA-M; synonyms methylacetoacetic acid; MetaCyc CPD-7707
(-)-dihydroxyphaseic acid (cpd24845): formula C15H21O5, charge -1, mass 282.0; SMILES CC(=C/C(=O)[O-])/C=C/[C@]1(O)[C@]2(C)CO[C@]1(C)C[C@@H](O)C2; InChIKey XIVFQYWMMJWUCD-GCLQBGPMSA-M; synonyms dihydroxyphaseic acid; MetaCyc CPD-7726; reaction: Acceptor + (-)-dihydroxyphaseic acid <=> Phaseic acid + Donor-H2 (rxn24654)
neoPA (cpd24847): formula C15H19O5, charge -1, mass 282.0; SMILES CC(=C/C(=O)[O-])/C=C/[C@]1(O)[C@@]2(C)CO[C@]1(C)CC(=O)C2; InChIKey IZGYIFFQBZWOLJ-UUZREKTLSA-M; synonyms neophaseate; neophaseic acid; MetaCyc CPD-7729; reaction: 9'-HOABA => neoPA (rxn45076)
2-n-nonyl-4-hydroxyquinoline-N-oxide (cpd24850): formula C19H27NO2, charge 0, mass 301.0; SMILES CCCCCCCCCCc1cc(O)c2ccccc2[n+]1[O-]; InChIKey WVBVVWIGEPISMW-UHFFFAOYSA-N; MetaCyc CPD-7734
docosanoic acid, octadecyl ester (cpd24851): formula C40H80O2, charge 0, mass 592.0; SMILES CCCCCCCCCCCCCCCCCCCCCC(=O)OCCCCCCCCCCCCCCCCCC; InChIKey GAQPWOABOQGPKA-UHFFFAOYSA-N; synonyms octadecyl docosanoate; MetaCyc CPD-7753
octadecyl eicosanoate (cpd24852): formula C38H76O2, charge 0, mass 564.0; SMILES CCCCCCCCCCCCCCCCCCCC(=O)OCCCCCCCCCCCCCCCCCC; InChIKey XPRSWAIUFMEQLF-UHFFFAOYSA-N; synonyms octadecyl icosanoate; MetaCyc CPD-7754
octadecyl hexacosanoate (cpd24853): formula C44H88O2, charge 0, mass 648.0; SMILES CCCCCCCCCCCCCCCCCCCCCCCCCC(=O)OCCCCCCCCCCCCCCCCCC; InChIKey KOXLWHFKIIQVEJ-UHFFFAOYSA-N; MetaCyc CPD-7755
octadecyl octacosanoate (cpd24854): formula C46H92O2, charge 0, mass 676.0; SMILES CCCCCCCCCCCCCCCCCCCCCCCCCCCC(=O)OCCCCCCCCCCCCCCCCCC; InChIKey WCYLDNUDABIGOI-UHFFFAOYSA-N; MetaCyc CPD-7756
octadecyl octadecanoate (cpd24855): formula C36H72O2, charge 0, mass 536.0; SMILES CCCCCCCCCCCCCCCCCCOC(=O)CCCCCCCCCCCCCCCCC; InChIKey NKBWPOSQERPBFI-UHFFFAOYSA-N; MetaCyc CPD-7757
octadecyl tetracosanoate (cpd24856): formula C42H84O2, charge 0, mass 620.0; SMILES CCCCCCCCCCCCCCCCCCCCCCCC(=O)OCCCCCCCCCCCCCCCCCC; InChIKey FYBFMNFKIVUBJJ-UHFFFAOYSA-N; MetaCyc CPD-7758
octyl octacosanoate (cpd24857): formula C36H72O2, charge 0, mass 536.0; SMILES CCCCCCCCCCCCCCCCCCCCCCCCCCCC(=O)OCCCCCCCC; InChIKey UWJWSFOVKBVDAB-UHFFFAOYSA-N; MetaCyc CPD-7759
tetracosanyl docosanoate (cpd24858): formula C46H92O2, charge 0, mass 676.0; SMILES CCCCCCCCCCCCCCCCCCCCCCCCOC(=O)CCCCCCCCCCCCCCCCCCCCC; InChIKey VLAQWJMMSTXOEI-UHFFFAOYSA-N; synonyms tetracosyl docosanoate; MetaCyc CPD-7760
tetracosanyl eicosanoate (cpd24859): formula C44H88O2, charge 0, mass 648.0; SMILES CCCCCCCCCCCCCCCCCCCCCCCCOC(=O)CCCCCCCCCCCCCCCCCCC; InChIKey VEBLZAHPGXTRDI-UHFFFAOYSA-N; synonyms tetracosanyl icosanoate; tetracosyl eicosanoate; tetracosyl icosanoate; MetaCyc CPD-7761
tetracosanyl hexadecanoate (cpd24860): formula C40H80O2, charge 0, mass 592.0; SMILES CCCCCCCCCCCCCCCCCCCCCCCCOC(=O)CCCCCCCCCCCCCCC; InChIKey KKTAIMZGSAQXRE-UHFFFAOYSA-N; synonyms tetracosyl hexadecanoate; MetaCyc CPD-7762
tetracosanyl octadecanoate (cpd24861): formula C42H84O2, charge 0, mass 620.0; SMILES CCCCCCCCCCCCCCCCCCCCCCCCOC(=O)CCCCCCCCCCCCCCCCC; InChIKey JKKQRJTZBKHHOI-UHFFFAOYSA-N; synonyms tetracosyl octadecanoate; MetaCyc CPD-7763
tetracosanyl tetracosanoate (cpd24862): formula C48H96O2, charge 0, mass 704.0; SMILES CCCCCCCCCCCCCCCCCCCCCCCCOC(=O)CCCCCCCCCCCCCCCCCCCCCCC; InChIKey PHSOQCMUBQDNGP-UHFFFAOYSA-N; synonyms tetracosyl tetracosanoate; MetaCyc CPD-7764
tetracosanyl octacosanoate (cpd24863): formula C52H104O2, charge 0, mass 760.0; SMILES CCCCCCCCCCCCCCCCCCCCCCCCCCCC(=O)OCCCCCCCCCCCCCCCCCCCCCCCC; InChIKey DOGUEXXOJGPUTP-UHFFFAOYSA-N; synonyms tetracosyl octacosanoate; MetaCyc CPD-7765
tetradecyl tetracosanoate (cpd24864): formula C38H76O2, charge 0, mass 564.0; SMILES CCCCCCCCCCCCCCCCCCCCCCCC(=O)OCCCCCCCCCCCCCC; InChIKey LOWXUVGRLYPUDT-UHFFFAOYSA-N; MetaCyc CPD-7766
tetradecyl docosanoate (cpd24865): formula C36H72O2, charge 0, mass 536.0; SMILES CCCCCCCCCCCCCCCCCCCCCC(=O)OCCCCCCCCCCCCCC; InChIKey AVKVDDQTHIQFSC-UHFFFAOYSA-N; MetaCyc CPD-7767
tetradecyl hexacosanoate (cpd24866): formula C40H80O2, charge 0, mass 592.0; SMILES CCCCCCCCCCCCCCCCCCCCCCCCCC(=O)OCCCCCCCCCCCCCC; InChIKey UZYRRUIMGKEEMM-UHFFFAOYSA-N; MetaCyc CPD-7768
tetradecyl octacosanoate (cpd24867): formula C42H84O2, charge 0, mass 620.0; SMILES CCCCCCCCCCCCCCCCCCCCCCCCCCCC(=O)OCCCCCCCCCCCCCC; InChIKey GFAHMEFYLNYDCH-UHFFFAOYSA-N; MetaCyc CPD-7769
tetratriacontanyl eicosanoate (cpd24868): formula C54H108O2, charge 0, mass 788.0; SMILES CCCCCCCCCCCCCCCCCCCCCCCCCCCCCCCCCCOC(=O)CCCCCCCCCCCCCCCCCCC; InChIKey RPBJIWKHKRGEGZ-UHFFFAOYSA-N; synonyms tetratriacontanyl icosanoate; tetratriacontyl eicosanoate; tetratriacontyl icosanoate; MetaCyc CPD-7771